Regulon: HutC regulon
Organism: Vibrio vulnificus CMCP6
Source: RegPrecise 3
Regulator type: Transcription factor
Regulation mode: repressor
Size: 5 genes in 2 operons
Method: comparative genomics reconstruction; positions are relative to the first gene's start codon
Biological process: Histidine utilization
Effector: cis-Urocanic acid
Regulator family: GntR/Others
Regulator locus tag: VV1_2393
Regulog: HutC - Vibrionales

Regulated operons:
- hutI-hutG2-hutU-hutH. Site: TTATTTGTATATACATTTAG at -47 (score 5.8). Genes: hutI (VV1_2392): Imidazolonepropionase (EC 3.5.2.7); hutG2 (VV1_2391): Formiminoglutamase (EC 3.5.3.8); hutU (VV1_2390): Urocanate hydratase (EC 4.2.1.49); hutH (VV1_2389): Histidine ammonia-lyase (EC 4.3.1.3).
- hutC. Site: CTATTTGTATAGTCAATTAG at -30 (score 4.8). Genes: hutC (VV1_2393): Histidine utilization repressor, GntR family.
